Proposed metabolic pathway of Gamma-resorcylate in Rhizobium sp
Thermophilic, Reversible γ-Resorcylate Decarboxylase from Rhizobium sp. Strain MTP-10005: Purification, Molecular Characterization, and Expression. Masahiro Yoshida, et al. J Bacteriol. 2004 Oct;186(20):6855-6863. PMC522189, F5

Proposed metabolic pathway of γ-resorcylate in Rhizobium sp. strain MTP-10005. A, B, and C represent resorcinol hydroxylase, hydroxyquinol 1,2-dioxygenase, and maleylacetate reductase, respectively.

Possible Homo sapiens genes, matched automatically to the figure's text: YRDC
